MNXR205681: reaction in the MetaNetX namespace

Reaction: CMP (MNXM1103302) + 1-(hexadec-1-enyl)-2-hexadecanoyl-sn-glycero-3-phosphoethanolamine zwitterion (MNXM72840) = CDP-ethanolamine (MNXM1103456) + 1-Alkenyl-2-acylglycerol (MNXM1563738)
Not balanced or not checked.
Compounds:
- CMP (MNXM1103302; chebi:60377), C9H12N3O8P, charge -2, SMILES NC1=NC(=O)N([C@@H]2O[C@H](COP(=O)([O-])[O-])[C@@H](O)[C@H]2O)C=C1
- 1-(hexadec-1-enyl)-2-hexadecanoyl-sn-glycero-3-phosphoethanolamine zwitterion (MNXM72840; chebi:72743), C37H74NO7P, charge 0, SMILES CCCCCCCCCCCCCC/C=C\OC[C@H](COP(=O)([O-])OCC[NH3+])OC(=O)CCCCCCCCCCCCCCC
- CDP-ethanolamine (MNXM1103456; chebi:57876), C11H19N4O11P2, charge -1, SMILES NC1=NC(=O)N([C@@H]2O[C@H](COP(=O)([O-])OP(=O)([O-])OCC[NH3+])[C@@H](O)[C@H]2O)C=C1
- 1-Alkenyl-2-acylglycerol (MNXM1563738; vmhM:M00512), C6H8O4*2, charge 0, SMILES [*]/C=C\OCC(CO)OC([*])=O

The same reaction in each source database:
- VMH HMR_7604: CDP-ethanolamine(1-) + 1-Alkenyl-2-acylglycerol => CMP + 1-alkenyl 2-acylglycerol 3-phosphoethanolamine plasmalogen
